Organism: Hahella chejuensis (strain KCTC 2396)

Sub-pathway: dUMP from dCTP (dUTP route)
Step 2 of 2: Deoxyuridine 5'-triphosphate nucleotidohydrolase, gene dut (HCH_01022), UniProt Q2SN67, EC 3.6.1.23
  dUTP + H2O = dUMP + diphosphate + H(+) [RHEA:10248]
  Cofactors: Mg(2+)
  Evidence for the pathway: by sequence model

Pathway: dUMP biosynthesis (pyrimidine metabolism) in Hahella chejuensis (strain KCTC 2396).
